GDA (Homo sapiens): relations recorded in Comparative Toxicogenomics Database
Pathway Commons computed the links between genes from records about chemicals. Many just mean that two genes share a chemical or a treatment in the cited papers.

GDA is affected by 2,3,7,8-tetrachlorodibenzodioxine [PMID 20106945, 21632981, 23625689]; Arsenic Trioxide [PMID 21461292, 27829220]; CGP 52608 [PMID 28238834]; CH-223191 [PMID 23625689]; Cuprizon [PMID 34122009]; Lactic Acid [PMID 30851411]; N(alpha)-methyl-L-tryptophan [PMID 31054353]; Resveratrol [PMID 23557933]; S-(1,2-dichlorovinyl)-L-cysteine [PMID 35811015]; Silver [PMID 26551752]; aflatoxin B1 [PMID 21641981, 30157460]; benzatropine [PMID 34122009]; benzo[a]pyrene [PMID 21632981, 21871943, 27901495, 32717239]; benzo[a]pyrene diol epoxide I [PMID 19150397]; benzo[e]pyrene [PMID 30157460]; bisphenol A [PMID 22576693, 33296240]; cyclosporin A [PMID 20106945]; genistein [PMID 23019147]; gold molecular entity [PMID 34973136]; haloperidol [PMID 34122009]; hydroquinone [PMID 31256213]; ivermectin [PMID 32959892]; lipopolysaccharide [PMID 35811015]; lithium chloride [PMID 23527032]; methapyrilene [PMID 30157460].
GDA is affected by paracetamol [PMID 21420995, 29067470]; perfluorononanoic acid [PMID 32588087]; quercetin [PMID 21632981]; ribonucleotide; silicon dioxide [PMID 25895662]; sodium arsenite [PMID 29301061]; urethane [PMID 28818685]; valproic acid [PMID 29154799].
GDA is in a complex with RORA.